Tricarboxylic acid cycle in Bacteroides thetaiotaomicron (strain ATCC 29148 / DSM 2079 / JCM 5827 / CCUG 10774 / NCTC 10582 / VPI-5482 / E50)

Class: Carbohydrate metabolism

Sub-pathway: succinate from succinyl-CoA (ligase route)
Step 1 of 1: Succinate--CoA ligase [ADP-forming] subunit beta, gene sucC (BT_0788), UniProt Q8A9M7, EC 6.2.1.5
  succinyl-CoA + ADP + phosphate => succinate + ATP + CoA [RHEA:17661]
  succinyl-CoA + GDP + phosphate => GTP + succinate + CoA [RHEA:22120]
  Cofactors: Mg(2+)
  Evidence for the pathway: by sequence model
